Lokta-Volterra predator-prey dynamics model (CellML model, repository ModelEngineering/ExplorerSB)

This model is known to integrate to reproduce the desired results in COR and PCEnv. It is valid CellML and has consistent units.
The Lotka–Volterra equations, also known as the predator–prey equations, are a pair of first-order, non-linear, differential equations frequently used to describe the dynamics of biological systems in which two species interact, one a predator and one its prey. They were proposed independently by Alfred J. Lotka in 1925 and Vito Volterra in 1926. This model is parameterised as follows: x = 3, y = 6, A = 1, B = 1, C = 1, D = 1.
For more information on this model please see the Wikipedia entry on this subject

Component all
  values: x = 3, y = 6, A = 1, B = 1, C = 1, D = 1
  d(x)/dt = A * x - B * x * y
  d(y)/dt = (-C) * y + D * x * y